Reaction: NADP+ + D-Glycerate <-> H+ + NADPH + 3-Hydroxypyruvate (SABIO-RK)

Bos taurus: hydroxypyruvate reductase (EC 1.1.1.81). Source: Coenzyme specificity of mammalian liver D-glycerate dehydrogenase (PMID 2689175).
  - H+ + 3-Hydroxypyruvate + NADPH => NADP+ + D-Glycerate; tissue liver; rate law Michaelis-Menten; pH 7.2, 25 °C; Vmax 2.167e-05 mol s^-1 g^-1, concentration(3-Hydroxypyruvate) 0.0001 M, Km(NADPH) 1.8e-06 M
Bos taurus: hydroxypyruvate reductase (EC 1.1.1.81). Source: Purification and properties of beef liver D-glycerate dehydrogenase (PMID 4146372).
  - D-Glycerate + NADP+ => NADPH + H+ + 3-Hydroxypyruvate; tissue liver; rate law Michaelis-Menten; pH 7, 25 °C; Km(NADP+) 3.7e-05 M, concentration(D-Glycerate) 0.005 M
Escherichia coli: hydroxypyruvate reductase (EC 1.1.1.81), ghrB (P37666). Source: Biochemical characterization of the 2-ketoacid reductases encoded by ycdW and yiaE genes in Escherichia coli (PMID 11237876).
  - 3-Hydroxypyruvate + H+ + NADPH => D-Glycerate + NADP+; rate law Michaelis-Menten; recombinant; pH 7.5; kcat/Km(3-Hydroxypyruvate) 1e+05 M^-1 s^-1, kcat 72.5 s^-1, Vmax 0.00205 mol s^-1 g^-1, Km(3-Hydroxypyruvate) 0.0007 M, concentration(NADPH) 0.00025 M, concentration(3-Hydroxypyruvate) 0.0002 to 0.01 M
Escherichia coli: hydroxypyruvate reductase (EC 1.1.1.81), ghrA (P75913). Source: Biochemical characterization of the 2-ketoacid reductases encoded by ycdW and yiaE genes in Escherichia coli (PMID 11237876).
  - H+ + 3-Hydroxypyruvate + NADPH => NADP+ + D-Glycerate; rate law Michaelis-Menten; recombinant; pH 7, 25 °C; kcat 11.8 s^-1, Km(3-Hydroxypyruvate) 0.001 M, kcat/Km(3-Hydroxypyruvate) 1.2e+04 M^-1 s^-1, concentration(NADPH) 0.00025 M, concentration(3-Hydroxypyruvate) 0.0002 to 0.01 M, Vmax 0.0003333 mol s^-1 g^-1
Escherichia coli: ketol-acid reductoisomerase (EC 1.1.1.86), ilvC (P05793). Source: Probing the mechanism of the bifunctional enzyme ketol-acid reductoisomerase by site-directed mutagenesis of the active site (PMID 15654896).
  - NADPH + H+ + 3-Hydroxypyruvate => NADP+ + D-Glycerate; cofactor Mg2+; rate law Michaelis-Menten; recombinant; pH 8, 37 °C; Vmax 9.035e-05 ± 4.017e-06 katal g^-1, concentration(Mg2+) 0.01 M, concentration(NADPH) 0.00022 M, Km(3-Hydroxypyruvate) 0.00296 ± 0.00031 M, kcat 5.376 ± 0.239 s^-1, kcat/Km(3-Hydroxypyruvate) 1818 ± 126 M^-1 s^-1
  - NADPH + 3-Hydroxypyruvate + H+ => D-Glycerate + NADP+; cofactor Mg2+
  - NADPH + H+ + 3-Hydroxypyruvate => NADP+ + D-Glycerate; cofactor Mg2+
  - NADPH + H+ + 3-Hydroxypyruvate => D-Glycerate + NADP+; cofactor Mg2+
  - H+ + 3-Hydroxypyruvate + NADPH => NADP+ + D-Glycerate; cofactor Mg2+
  - 3-Hydroxypyruvate + NADPH + H+ => NADP+ + D-Glycerate; cofactor Mg2+
  - NADPH + 3-Hydroxypyruvate + H+ => NADP+ + D-Glycerate; cofactor Mg2+
  - 3-Hydroxypyruvate + NADPH + H+ => D-Glycerate + NADP+; cofactor Mg2+
  - 3-Hydroxypyruvate + H+ + NADPH => D-Glycerate + NADP+; cofactor Mg2+
  - 3-Hydroxypyruvate + H+ + NADPH => NADP+ + D-Glycerate; cofactor Mg2+
  - H+ + NADPH + 3-Hydroxypyruvate => NADP+ + D-Glycerate; cofactor Mg2+
Rattus norvegicus: hydroxypyruvate reductase (EC 1.1.1.81), Grhpr (B0BN46). Source: Coenzyme specificity of mammalian liver D-glycerate dehydrogenase (PMID 2689175).
  - H+ + 3-Hydroxypyruvate + NADPH => NADP+ + D-Glycerate; tissue liver; rate law Michaelis-Menten; pH 7.2, 25 °C; Km(NADPH) 9e-07 M, Vmax 7.5e-05 mol s^-1 g^-1, concentration(3-Hydroxypyruvate) 0.0001 M
  - NADPH + 3-Hydroxypyruvate + H+ => D-Glycerate + NADP+; tissue liver; concentration(3-Hydroxypyruvate) 0.001 M, Km(NADPH)  to 4e-07 M, Vmax 2.5e-05 mol s^-1 g^-1
  - H+ + 3-Hydroxypyruvate + NADPH => NADP+ + D-Glycerate; tissue liver; concentration(3-Hydroxypyruvate) 0.0001 M, Km(NADPH)  to 4e-07 M, Vmax 2e-05 mol s^-1 g^-1
  - D-Glycerate + NADP+ => 3-Hydroxypyruvate + NADPH + H+; tissue liver; rate law Michaelis-Menten; pH 9, 25 °C; concentration(D-Glycerate) 0.01 M, Km(NADP+) 4e-06 M
Saccharomyces cerevisiae: glyoxylate reductase (NADP+) (EC 1.1.1.79).
  - 3-Hydroxypyruvate + H+ + NADPH => NADP+ + D-Glycerate; pH 7, 25 °C; Km(3-Hydroxypyruvate) 0.0014 M, concentration(NADPH) 0.0001 M
Spinacia oleracea: hydroxypyruvate reductase (EC 1.1.1.81). Source: Identification of hydroxypyruvate and glyoxylate reductases in maize leaves (PMID 16667010).
  - 3-Hydroxypyruvate + NADPH + H+ => NADP+ + D-Glycerate; tissue leaf; pH 6.5, 22 °C; Km(3-Hydroxypyruvate) 0.00024 M, concentration(NADPH) 0.0002 M, concentration(3-Hydroxypyruvate) 5e-05 to 0.04 M, Km(3-Hydroxypyruvate) 0.013 M, Vmax 0.00276 katal g^-1, Vmax 0.00012 katal g^-1
Zea mays: hydroxypyruvate reductase (EC 1.1.1.81).
  - H+ + 3-Hydroxypyruvate + NADPH => NADP+ + D-Glycerate; rate law Substrate inhibition; pH 6.5, 22 °C; Ki(3-Hydroxypyruvate) 0.003 M, Vmax 1.583e-05 katal g^-1, concentration(NADPH) 0.0002 M, Km(3-Hydroxypyruvate) 0.00011 M, concentration(3-Hydroxypyruvate) 5e-05 to 0.04 M
  - H+ + NADPH + 3-Hydroxypyruvate => NADP+ + D-Glycerate; rate law Substrate inhibition; pH 6.5, 22 °C; Vmax 5.5e-05 katal l^-1, concentration(3-Hydroxypyruvate) 7e-05 to 0.01 M, concentration(NADPH) 0.0002 M, Km(3-Hydroxypyruvate) 0.00012 M
  - 3-Hydroxypyruvate + H+ + NADPH => NADP+ + D-Glycerate; rate law Substrate inhibition; pH 6.5, 22 °C; concentration(NADPH) 0.0002 M, Km(3-Hydroxypyruvate) 0.00012 M, concentration(3-Hydroxypyruvate) 7e-05 to 0.01 M, Vmax 4.5e-05 katal l^-1
Zea mays: hydroxypyruvate reductase (EC 1.1.1.81). Source: Identification of hydroxypyruvate and glyoxylate reductases in maize leaves (PMID 16667010).
  - NADPH + 3-Hydroxypyruvate + H+ => NADP+ + D-Glycerate; tissue leaf; pH 6.5, 22 °C; concentration(NADPH) 0.0002 M, unknown 7.243e-06 katal g^-1, Km(3-Hydroxypyruvate) 0.006 M, concentration(3-Hydroxypyruvate) 5e-05 to 0.04 M, Km(3-Hydroxypyruvate) 9e-05 M, Vmax 1.413e-06 katal g^-1
  - NADPH + 3-Hydroxypyruvate + H+ => D-Glycerate + NADP+; tissue leaf; rate law Substrate inhibition; pH 6.5, 22 °C; concentration(3-Hydroxypyruvate) 7e-05 to 0.01 M, concentration(NADPH) 0.0002 M, Vmax 3.617e-05 katal l^-1, Km(3-Hydroxypyruvate) 0.00013 M